Organism: Bacillus cereus (strain G9842)

Sub-pathway: sulfite from sulfate
Member: Adenosine 5'-phosphosulfate reductase, gene cysH (BCG9842_B3868), UniProt B7INB4, EC 1.8.4.10
  [thioredoxin]-disulfide + sulfite + AMP + 2 H(+) = adenosine 5'-phosphosulfate + [thioredoxin]-dithiol [RHEA:21976]
  Cofactors: [4Fe-4S] cluster
  Location: Cytoplasm
  Function: Catalyzes the formation of sulfite from adenosine 5'-phosphosulfate (APS) using thioredoxin as an electron donor.
  Evidence for the pathway: by sequence model
Step 1 of 3: Sulfate adenylyltransferase, gene sat (BCG9842_B3867), UniProt B7INB5, EC 2.7.7.4
  sulfate + ATP + H(+) = adenosine 5'-phosphosulfate + diphosphate [RHEA:18133]
  Evidence for the pathway: by sequence model

Pathway: hydrogen sulfide biosynthesis (sulfur metabolism) in Bacillus cereus (strain G9842).
